Curated chemical-gene interactions, Comparative Toxicogenomics Database
Organism: Homo sapiens

The compound results in increased expression of mRNA:
- ARG1, ATRIP, BAD, BAG3, BAX, BBC3, BCL10, BCL2A1, BCL2L10, BCL2L11, BDNF, BFAR, BIK, BIRC3, BLM, BNIP2, CAMK2A, CASP1, CASP10, CASP14, CASP3, CASP5, CASP7, CASP8, CD27, CD70, CD8B, CDC25A, CDC25C, CDK7, CDKN1A, CFLAR, CIB1, CIDEA, CIDEB, CLCNKA, COL12A1, CSNK2A2, DDB2, DDIT3, DFFA, DRD2, EIF2AK3, EXO1, FANCA, FAS, GADD45A, GCH1, GPR37, GSN, GSR, HSP90AA1, HTR1A, IL10, LEFTY2, LTA, LTBR, MBD4, MCL1, NFKB1, NOL3, NOS1AP, POU1F1, PPM1D, PPP1R15A, PRIM2, PYCARD, RAD51B, RAD9A, RIPK2, SEMA3B, SFXN5, SOD2, TACR1, TNF, TNFRSF10B, TNFRSF1A, TNFRSF25, TNFSF8, TP73, TPH1, TRADD, TRAF2, TRAF3, TRAF4, TRPM1, XRCC2 (PMID 38555327)
- CYP2B6, CYP3A4, CYP3A5, CYP3A7 (PMID 39228234)

The compound results in decreased expression of mRNA:
- AIFM1, FASLG, KIT, NAIP, TNFRSF21, XRCC1 (PMID 38555327)
- CYP1A2, CYP4A11, CYP4A22, CYP4B1, CYP7A1, FMO5 (PMID 39228234)

The compound binds to protein:
- DDC, GAD1, GAD2, HDC (PMID 35151785)
- KRT10 (PMID 22521715)

The compound analog results in decreased activity of protein:
- ACHE, BCHE (PMID 29920286)

The compound results in decreased activity of protein:
- ACHE (PMID 16167316)
- BCHE (PMID 18617161)

The compound results in increased metabolism of protein:
- ACHE (PMID 20412789)

The compound metabolite results in decreased activity of protein:
- BCHE (PMID 17698511)

The compound results in increased expression of protein:
- CASP10 (PMID 38555327)

Interactions in context:
- 4-amino-2-((diethylamino)methyl)phenol analog inhibits the reaction [the compound results in decreased activity of ACHE protein] (PMID 30312685)
- ACHE protein mutant form promotes the reaction [asoxime chloride results in decreased susceptibility to the compound] (PMID 27083141)
- asoxime chloride affects the reaction [the compound results in decreased activity of ACHE protein] (PMID 25451328, 38446233)
- asoxime chloride inhibits the reaction [the compound results in decreased activity of ACHE protein] (PMID 17370251, 20433814, 20669006)
- benzohydroxamic acid analog inhibits the reaction [the compound results in decreased activity of ACHE protein] (PMID 27129421)
- Cholinesterase Reactivators inhibits the reaction [the compound binds to and results in decreased activity of ACHE protein] (PMID 22975155)
- Cholinesterase Reactivators inhibits the reaction [the compound results in decreased activity of ACHE protein] (PMID 23073172, 23111374)
- diacetylmonoxime inhibits the reaction [the compound binds to and results in decreased activity of ACHE protein] (PMID 22975155)
- HLo 7 affects the reaction [the compound results in decreased activity of ACHE protein] (PMID 25451328)
- isonitrosoacetone inhibits the reaction [the compound binds to and results in decreased activity of ACHE protein] (PMID 22975155)
- isonitrosoacetone inhibits the reaction [the compound results in decreased activity of ACHE protein] (PMID 21930118)
- N,N'-monomethylenebis(pyridiniumaldoxime) affects the reaction [the compound results in decreased activity of ACHE protein] (PMID 38446233)
- N,N'-monomethylenebis(pyridiniumaldoxime) inhibits the reaction [the compound binds to and results in decreased activity of ACHE protein] (PMID 22975155)
- N,N'-monomethylenebis(pyridiniumaldoxime) inhibits the reaction [the compound results in decreased activity of ACHE protein] (PMID 20433814, 20888357, 25451328)
- Obidoxime Chloride affects the reaction [the compound results in decreased activity of ACHE protein] (PMID 38446233)
- Obidoxime Chloride inhibits the reaction [the compound results in decreased activity of ACHE protein] (PMID 17370251, 22982773, 23111374)
- Oximes analog inhibits the reaction [the compound results in decreased activity of ACHE protein] (PMID 21504785)
- pralidoxime affects the reaction [the compound results in decreased activity of ACHE protein] (PMID 38446233)
- Pralidoxime Compounds analog inhibits the reaction [the compound results in decreased activity of ACHE protein] (PMID 27129421)
- pralidoxime inhibits the reaction [the compound analog results in decreased activity of ACHE protein] (PMID 29920286)
- pralidoxime inhibits the reaction [the compound binds to and results in decreased activity of ACHE protein] (PMID 22975155)
- pralidoxime inhibits the reaction [the compound results in decreased activity of ACHE protein] (PMID 20433814, 23073172, 25451328)
- pralidoxime metabolite inhibits the reaction [the compound results in decreased activity of ACHE protein] (PMID 23073172)
- pyridine-4-aldoxime analog inhibits the reaction [the compound results in decreased activity of ACHE protein] (PMID 26070418)
- Pyridinium Compounds inhibits the reaction [the compound results in decreased activity of ACHE protein] (PMID 23111374)
- pyridoxaloxime analog inhibits the reaction [the compound results in decreased activity of ACHE protein] (PMID 27693733)
- RS194B analog inhibits the reaction [the compound binds to and results in decreased activity of ACHE protein] (PMID 22975155)
- RS194B inhibits the reaction [the compound binds to and results in decreased activity of ACHE protein] (PMID 22975155)
- RS41A inhibits the reaction [the compound binds to and results in decreased activity of ACHE protein] (PMID 22975155)
- Trimedoxime affects the reaction [the compound results in decreased activity of ACHE protein] (PMID 38446233)
- the compound binds to and results in decreased activity of ACHE protein (PMID 22975155)
- asoxime chloride affects the reaction [the compound results in decreased activity of BCHE protein] (PMID 38446233)
- asoxime chloride inhibits the reaction [the compound results in decreased activity of BCHE protein] (PMID 27358236, 27693733)
- [BCHE protein co-treated with asoxime chloride co-treated with pro-diazepam co-treated with Atropine] results in decreased susceptibility to the compound (PMID 22981459)
- N,N'-monomethylenebis(pyridiniumaldoxime) affects the reaction [the compound results in decreased activity of BCHE protein] (PMID 38446233)
- Obidoxime Chloride affects the reaction [the compound results in decreased activity of BCHE protein] (PMID 38446233)
- Obidoxime Chloride inhibits the reaction [the compound results in decreased activity of BCHE protein] (PMID 27358236, 27693733)
- Oximes analog inhibits the reaction [the compound results in decreased activity of BCHE protein] (PMID 31863869)
- pralidoxime affects the reaction [the compound results in decreased activity of BCHE protein] (PMID 38446233)
- pralidoxime inhibits the reaction [the compound analog results in decreased activity of BCHE protein] (PMID 29920286)
- pyridoxaloxime analog inhibits the reaction [the compound results in decreased activity of BCHE protein] (PMID 27693733)
- Trimedoxime affects the reaction [the compound results in decreased activity of BCHE protein] (PMID 38446233)
- the compound binds to [DDC protein binds to Pyridoxal Phosphate] (PMID 35151785)
- the compound binds to [GAD1 protein binds to Pyridoxal Phosphate] (PMID 35151785)
- the compound binds to [GAD2 protein binds to Pyridoxal Phosphate] (PMID 35151785)
- the compound binds to [HDC protein binds to Pyridoxal Phosphate] (PMID 35151785)
- PEPD protein results in increased hydrolysis of the compound (PMID 22120822)
- PON1 protein mutant form results in decreased susceptibility to the compound (PMID 23159884)
- PON1 protein mutant form results in increased hydrolysis of the compound (PMID 23159884)
- PON1 protein results in increased hydrolysis of the compound (PMID 20176005, 23159884)

Effects on cell and tissue processes:
- the compound results in decreased cell-substrate adhesion, in Neural Stem Cells, Motor Neurons, Cells, Cultured (PMID 38555327)
- the compound affects cellular metabolic process, in Neural Stem Cells, Motor Neurons, Cells, Cultured (PMID 38555327)
- the compound results in decreased cellular metabolic process, in Neural Stem Cells, Cells, Cultured (PMID 38555327)
- Ketoglutaric Acids affects the reaction [the compound affects heart contraction], in Myocytes, Cardiac, Cells, Cultured (PMID 32720192)
- the compound affects heart contraction, in Myocytes, Cardiac, Cells, Cultured (PMID 32720192)
- the compound inhibits the reaction [[Tretinoin results in increased neuron differentiation] which results in increased activity of ACHE protein], in Neurons, Cell Line, Tumor (PMID 37221426)
- the compound results in decreased neuron projection development, in Neural Stem Cells, Motor Neurons, Cells, Cultured (PMID 38555327)
- [[asoxime chloride results in increased activity of ACHE protein] which results in increased organophosphate catabolic process] which results in decreased abundance of the compound, in Blood (PMID 27358236)
- [[asoxime chloride results in increased activity of BCHE protein] which results in increased organophosphate catabolic process] which results in decreased abundance of the compound, in Blood (PMID 27358236)
- [[Obidoxime Chloride results in increased activity of ACHE protein] which results in increased organophosphate catabolic process] which results in decreased abundance of the compound, in Blood (PMID 27358236)
- [[Obidoxime Chloride results in increased activity of BCHE protein] which results in increased organophosphate catabolic process] which results in decreased abundance of the compound, in Blood (PMID 27358236)

Compound: VX-agent (MeSH C009680)
